# 4-sulfobenzoate 3,4-dioxygenase
EC 1.14.12.8
Class: Oxidoreductases > Acting on paired donors, with incorporation or reduction of molecular oxygen > With NADH or NADPH as one donor, and incorporation of two atoms of oxygen into the other donor
Systematic name: 4-sulfobenzoate,NADH:oxygen oxidoreductase (3,4-hydroxylating, sulfite-forming)
Also called: 4-sulfobenzoate dioxygenase; 4-sulfobenzoate 3,4-dioxygenase system

Reaction:
- 4-sulfobenzoate + NADH + H+ + O2 = 3,4-dihydroxybenzoate + sulfite + NAD+

Reactions in KEGG:
- 4-Sulfobenzoate + Oxygen + NADH + H+ <=> 3,4-Dihydroxybenzoate + Sulfite + NAD+ (R01636)

Substrates:
- 4-sulfobenzoate; NADH; H+; O2

Products:
- 3,4-dihydroxybenzoate; sulfite; NAD+

Pathways:
- Toluene degradation (map00623)
- Microbial metabolism in diverse environments (map01120)

Comment:
- A system, containing a reductase which is an iron-sulfur flavoprotein (FMN), an iron-sulfur oxygenase, and no independent ferredoxin. Requires Fe2+.

History:
- EC 1.14.12.8 created 1992

References:
- Locher HH et al. 4-Sulphobenzoate 3,4-dioxygenase. Purification and properties of a desulphonative two-component enzyme system from Comamonas testosteroni T-2. Biochem J 274 ( Pt 3):833-42 (1991) PMID:2012609
